Mitochondrial matrix UPRmt in mammals
The mitochondrial unfolded protein response, a conserved stress response pathway with implications in health and disease. Virginija Jovaisaite, et al. J Exp Biol. 2014 Jan 1;217(1):137-143. PMC3867496, F2

Overview of the mitochondrial matrix UPRmt in mammals. Upon mitochondrial stress, c-Jun N-terminal kinase (JNK)2 and dsRNA-activated protein kinase (PKR) contribute to the activation of transcription factor c-Jun, which binds to AP-1 elements and activates transcription of the transcription factors CHOP and C/EBPβ. Dimers of CHOP and C/EBPβ then bind to the CHOP element on the promoter of UPRmt genes that encode mitochondrial protein quality control proteins, such as HSP60 and ClpP, and mitochondrial import components. Two other conserved elements in promoters of UPRmtresponse genes, MURE1 and MURE2, are presumably bound by factors that have not yet been identified. PKR inhibits cytosolic protein translation by mediating phosphorylation of eIF2α.

Possible Homo sapiens genes, matched automatically to the figure's text: CEBPB, HSPD1, JUND, FOSL1, FOSL2, CEBPE, FOSB, CEBPG, CEBPD, JUNB, PATJ, JUN, DDIT3, MAPK9, ELF2, CEBPA, FOS, EIF2AK2
